# T-box(Trp) regulon

Organism: Lactobacillus fermentum IFO 3956
Source: RegPrecise 3
Regulator type: RNA regulatory element
Size: 1 genes in 1 operons
Method: comparative genomics reconstruction; positions are relative to the first gene's start codon

Regulated operons:
- trpS. Element: AATCAGACCGGGAAA... at -218 (score 46.5). Genes: trpS (LAF_0067): Tryptophanyl-tRNA synthetase (EC 6.1.1.2) ## type 2.

Biological process: Amino acid metabolism
Effector: Trp-tRNA
Regulator family: RF00230
Regulog: T-box(Trp) - Lactobacillaceae
